Metabolic reprogramming in fibrogenic HSCs activation in chronic liver diseases
Metabolism of hepatic stellate cells in chronic liver diseases: emerging molecular and therapeutic interventions. Mengyao Yan, et al. Theranostics. 2025;15(5). PMC11780521, F5

Metabolic reprogramming in fibrogenic HSCs activation in chronic liver diseases. A, HSCs are activated by exosomes containing GLUT1 and PKM2. The overexpression of glucose transporters GLUT1, GLUT2, and GLUT4 facilitates excessive glucose uptake by HSCs, leading to increased glycolysis. Pyruvate, a byproduct of PKM2-catalyzed glycolysis, is largely diverted toward lactate synthesis, resulting in lactate accumulation within HSCs, despite the increased expression of the lactate transporter monocarboxylate transporter 4 (MCT4) and enhanced lactate efflux. In a separate metabolic pathway, pyruvate is converted to acetyl-CoA, which enhances the activity of the TCA cycle and releases lipids that are stored for β-oxidation. PKM2 regulates the expression of metabolic genes, which elevates ROS production and overall mitochondrial activity. Additionally, glutamine enters the cell via the ASCT1 and is metabolized to produce glutamate and α-ketoglutarate, which are subsequently integrated into the TCA cycle. Hedgehog signaling through leptin represents a significant pro-fibrotic signal that may reprogram glucose metabolism, primarily converging on the transcription factor HIF-1α. Since AGEs result from hyperglycemia, TGF-β signaling enhances HSC expression of RAGE, rendering activated HSCs more susceptible to global glucose metabolism. B, The lipid metabolism of activated HSCs is characterized by the loss of retinyl ester-containing cytoplasmic droplets. HSCs utilize enhanced fatty acid β-oxidation to degrade the contents of lipid droplets within the autolysosome. Lipid droplets are transported to the autolysosome, where they undergo degradation. The contents of lipid droplets are degraded in the autolysosome under LAL activity, and REH activity is also increased in the lysosome, releasing free retinol into the extracellular space. SREBP-1c and PPAR-γ are adipogenic markers of quiescent HSCs that are downregulated upon activation. The conversion of some intracellular retinol to retinoic acid facilitates elevated transcription of RARβ and RXRβ. C, Free cholesterol in activated HSCs is partially absorbed through PCSK9, which interacts with low-density LRP5 and LDLR, promoting the degradation of endosomes and lysosomes. Free cholesterol enhances the expression of TLR4 and is converted into cholesterol esters through ACAT1, sensitizing HSCs to TGF-β signaling. oxLDL increases the expression of profibrogenic genes such as TNF-α and IL-1β through the pJNK. D, Metabolic stress responses in HSCs lead to the conversion of latent TGF-β into activated TGF-β. Unfolded proteins and TGF-β signaling trigger ER stress responses via IRE1α, resulting in increased expression of fibrogenic genes through ASK1/JNK signaling and the canonical splicing of XBP1 into its active form. This process promotes the expression of C/EBPβ, COL1A1, TGF-β, and XBP1 in the cell nucleus, leading to increased collagen accumulation. TGF-β signaling activates NADPH oxidase in a self-replicating cycle, producing H2O2, which promotes fibrogenic gene expression and activates latent TGF-β in extracellular spaces. Reduced nuclear receptor signaling, such as that of LXR, FXR, or THRα, is a hallmark of HSC activation. Nevertheless, active HSCs also exhibit increased PPARβ/δ, which stimulates HSC proliferation. ACAT1, acyl-CoA:cholesterol acyltransferase 1; ADAM17, ADAM metallopeptidase domain 17; AGE, advanced glycation end product; ASCT2, alanine serine cysteine transporter 2; ASK1, apoptosis-signal-regulating kinase 1; C/EBPβ, CCAAT-enhancer-binding protein; COL1A1, collagen type 1 alpha 1; DNL, de novo lipogenesis; FXR, farnesoid X receptor; GLUT, glucose transporter protein 1; HIF-1α, hypoxia-inducible factor 1-α; H2O2, hydrogen peroxide; HSCs, hepatic stellate cells; IL, interleukin; IRE1α, inositol-requiring enzyme 1 alpha; LD, lipid droplet; LDL, low-density lipoprotein; LDLR, low-density lipoprotein receptor; LRP5, low-density lipoprotein-related protein 5; LXR, liver X receptor; MCT4, monocarboxylate transporter 4; NOX, NADPH oxidase; oxLDL, oxidized low-density lipoprotein; PCSK9, proprotein convertase subtilisin/kexin 9; PKM2, pyruvate kinase M2; PPAR, peroxisome proliferator-activated receptor; RAGE, receptor for advanced glycation end product; RARα/β, retinoic acid receptor α/β; REH, retinyl ester hydrolase; ROS, reactive oxygen species; SREBP-1c, sterol regulatory element-binding protein-1c; TGF, transforming growth factor; THR, thyroid hormone receptors; TLR4, toll-like receptor 4; TNF, tumor necrosis factor; TREM2, triggering receptor expressed on myeloid cells 2; XBP1s, IRE1α-X-box binding protein 1

Automatic matches of the figure's words to Homo sapiens gene names (unchecked): TREM2, ADAM17, RARG, RARB, LDLR, TLR4, LRP5, PCSK9, THRA, XBP1, ACAT1, EBP, COL1A1
